Relations between molecules in a Homo sapiens pathway from PathBank.
These relations were computed from reaction records, so a cited paper may support only one of the underlying steps.

ABCB1 catalyses a step that precedes the step catalysed by BCHE, CES1, CES2, CYP3A5; CYP3A4 [PMID 11934808, 12920490, 15896247].
ABCC2 catalyses a step that precedes the step catalysed by BCHE, CES1, CES2, CYP3A4, CYP3A5.
BCHE catalyses a step that precedes the step catalysed by ABCB1 [PMID 23748253, 30080993]; ABCC1, ABCC2, ABCG2, DNAJB11, ERP29, HSPA5, PDIA2, PDIA4, PDIA6, PPIB, SDF2L1, SLCO1B1; UGT1A1, UGT1A10, UGT1A9 [PMID 12920162, 30080993].
CES1 catalyses a step that precedes the step catalysed by ABCB1, ABCC1, ABCC2, ABCG2, DNAJB11, ERP29, HSPA5, PDIA2, PDIA4, PDIA6, PPIB, SDF2L1, SLCO1B1, UGT1A1, UGT1A10, UGT1A9.
CES2 catalyses a step that precedes the step catalysed by ABCB1 [PMID 8930175, 11716702, 12171891, 15592324, 15655543, 16203781 and 2 more]; ABCC1, ABCC2, DNAJB11, ERP29, HSPA5, PDIA2, PDIA4, PDIA6, PPIB, SDF2L1, SLCO1B1; ABCG2 [PMID 11716702, 12171891, 15592324, 15655543, 15695404, 16203781 and 1 more]; UGT1A1, UGT1A10, UGT1A9 [PMID 8930175, 12920162].
1-[3-[4-(2-chloro-5-methoxyphenyl)-1-piperazinyl]propyl]-3-(4-methylphenyl)urea is consumed under control of BCHE, CES1, CES2, CYP3A4, CYP3A5.
water is consumed under control of BCHE, CES1, CES2.
Each of Cys-Glu-Gly, UDP-alpha-D-glucuronic acid is consumed under control of DNAJB11, ERP29, HSPA5, PDIA2, PDIA4, PDIA6, PPIB, SDF2L1, UGT1A1, UGT1A10, UGT1A9.
NPC is consumed under control of CES1, CES2.
1-[3-[4-(2-chloro-5-methoxyphenyl)-1-piperazinyl]propyl]-3-(4-methylphenyl)urea is used to produce APC, Cys-Glu-Gly, NPC, carboxylic acid anion.
Each of water, NPC is used to produce Cys-Glu-Gly, carboxylic acid anion.
Each of Cys-Glu-Gly, UDP-alpha-D-glucuronic acid is used to produce SN38 glucuronide, UDP.
Each of BCHE, CES2 controls production of Cys-Glu-Gly, carboxylic acid anion.
CES1 controls production of Cys-Glu-Gly; carboxylic acid anion [PMID 11015575].
CYP3A4 controls production of APC, NPC.
CYP3A5 controls production of NPC.
Each of DNAJB11, ERP29, HSPA5, PDIA2, PDIA4, PDIA6, PPIB, SDF2L1 controls production of SN38 glucuronide, UDP.
UGT1A1 controls production of UDP [PMID 1339448, 3082969, 4639028, 6654901, 6796486, 8027054 and 2 more]; SN38 glucuronide.
UGT1A10 controls production of UDP [PMID 18052085, 19545173, 27556486]; SN38 glucuronide.
UGT1A9 controls production of UDP [PMID 8687483, 12433823, 14570768, 15135306, 16258079]; SN38 glucuronide.
1-[3-[4-(2-chloro-5-methoxyphenyl)-1-piperazinyl]propyl]-3-(4-methylphenyl)urea reacts with water.
Cys-Glu-Gly reacts with UDP-alpha-D-glucuronic acid.
ABCB1 controls transport of the chemical 1-[3-[4-(2-chloro-5-methoxyphenyl)-1-piperazinyl]propyl]-3-(4-methylphenyl)urea, Cys-Glu-Gly.
Each of ABCC1, ABCG2, SLCO1B1 controls transport of the chemical Cys-Glu-Gly.
ABCC2 controls transport of the chemical 1-[3-[4-(2-chloro-5-methoxyphenyl)-1-piperazinyl]propyl]-3-(4-methylphenyl)urea, Cys-Glu-Gly, SN38 glucuronide.
Found in complexes with one another: DNAJB11, ERP29, HSPA5, PDIA2, PDIA4, PDIA6, PPIB, SDF2L1, UGT1A1.

Genes (21): ABCB1, ABCC1, ABCC2, ABCG2, BCHE, CES1, CES2, CYP3A4, CYP3A5, DNAJB11, ERP29, HSPA5, PDIA2, PDIA4, PDIA6, PPIB, SDF2L1, SLCO1B1, UGT1A1, UGT1A10, UGT1A9
Small molecules (9): 1-[3-[4-(2-chloro-5-methoxyphenyl)-1-piperazinyl]propyl]-3-(4-methylphenyl)urea; APC; Cys-Glu-Gly; NPC; SN38 glucuronide; UDP; UDP-alpha-D-glucuronic acid; carboxylic acid anion; water

Pathway: Irinotecan Action Pathway